Curated chemical-gene interactions, Comparative Toxicogenomics Database (part 4 of 21)
Organism: Rattus norvegicus

- Cholecalciferol inhibits the reaction [[the compound results in increased abundance of Cadmium] which results in increased expression of CACNA1G protein] (PMID 37244046)
- [the compound results in increased abundance of Cadmium] which results in decreased expression of CACNA1S mRNA (PMID 37244046)
- [the compound results in increased abundance of Cadmium] which results in decreased expression of CACNA1S protein (PMID 37244046)
- Calcium Carbonate promotes the reaction [Cholecalciferol inhibits the reaction [[the compound results in increased abundance of Cadmium] which results in decreased expression of CACNA1S mRNA]] (PMID 37244046)
- Calcium Carbonate promotes the reaction [Cholecalciferol inhibits the reaction [[the compound results in increased abundance of Cadmium] which results in decreased expression of CACNA1S protein]] (PMID 37244046)
- Cholecalciferol inhibits the reaction [[the compound results in increased abundance of Cadmium] which results in decreased expression of CACNA1S mRNA] (PMID 37244046)
- Cholecalciferol inhibits the reaction [[the compound results in increased abundance of Cadmium] which results in decreased expression of CACNA1S protein] (PMID 37244046)
- [the compound results in increased abundance of Cadmium] which results in increased expression of CACNA2D1 mRNA (PMID 39012411)
- [the compound results in increased abundance of Cadmium] which results in increased expression of CACNG2 mRNA (PMID 39012411)
- [the compound results in increased abundance of Cadmium] which results in increased expression of CACYBP mRNA (PMID 39012411)
- [the compound results in increased abundance of Cadmium] which results in increased expression of CALM1 mRNA (PMID 37244046)
- [the compound results in increased abundance of Cadmium] which results in increased expression of CALM1 protein (PMID 37244046)
- Calcium Carbonate promotes the reaction [Cholecalciferol inhibits the reaction [[the compound results in increased abundance of Cadmium] which results in increased expression of CALM1 mRNA]] (PMID 37244046)
- Calcium Carbonate promotes the reaction [Cholecalciferol inhibits the reaction [[the compound results in increased abundance of Cadmium] which results in increased expression of CALM1 protein]] (PMID 37244046)
- Cholecalciferol inhibits the reaction [[the compound results in increased abundance of Cadmium] which results in increased expression of CALM1 mRNA] (PMID 37244046)
- Cholecalciferol inhibits the reaction [[the compound results in increased abundance of Cadmium] which results in increased expression of CALM1 protein] (PMID 37244046)
- [the compound results in increased abundance of Cadmium] which results in decreased expression of CALR mRNA (PMID 39012411)
- 2-aminoethoxydiphenyl borate inhibits the reaction [the compound results in increased phosphorylation of and results in increased activity of CAMK2A protein] (PMID 21933187)
- [the compound results in increased abundance of Cadmium] which results in increased expression of CAMK2A mRNA (PMID 37244046)
- [the compound results in increased abundance of Cadmium] which results in increased expression of CAMK2A protein (PMID 37244046)
- the compound results in increased phosphorylation of and results in increased activity of CAMK2A protein (PMID 21933187)
- Calcium Carbonate promotes the reaction [Cholecalciferol inhibits the reaction [[the compound results in increased abundance of Cadmium] which results in increased expression of CAMK2A mRNA]] (PMID 37244046)
- Calcium Carbonate promotes the reaction [Cholecalciferol inhibits the reaction [[the compound results in increased abundance of Cadmium] which results in increased expression of CAMK2A protein]] (PMID 37244046)
- CAMK2A mutant form inhibits the reaction [the compound results in increased phosphorylation of EIF4EBP1 protein] (PMID 21933187)
- CAMK2A mutant form inhibits the reaction [the compound results in increased phosphorylation of MAPK14 protein] (PMID 21933187)
- CAMK2A mutant form inhibits the reaction [the compound results in increased phosphorylation of MAPK1 protein] (PMID 21933187)
- CAMK2A mutant form inhibits the reaction [the compound results in increased phosphorylation of MAPK3 protein] (PMID 21933187)
- CAMK2A mutant form inhibits the reaction [the compound results in increased phosphorylation of MAPK8 protein] (PMID 21933187)
- CAMK2A mutant form inhibits the reaction [the compound results in increased phosphorylation of RPS6KB1 protein] (PMID 21933187)
- Cholecalciferol inhibits the reaction [[the compound results in increased abundance of Cadmium] which results in increased expression of CAMK2A mRNA] (PMID 37244046)
- Cholecalciferol inhibits the reaction [[the compound results in increased abundance of Cadmium] which results in increased expression of CAMK2A protein] (PMID 37244046)
- KN 93 inhibits the reaction [the compound results in increased phosphorylation of and results in increased activity of CAMK2A protein] (PMID 21933187)
- pyrazolanthrone inhibits the reaction [the compound results in increased phosphorylation of CAMK2A protein] (PMID 21933187)
- Quercetin inhibits the reaction [the compound results in decreased phosphorylation of CAMK2A protein] (PMID 37460789)
- Sirolimus inhibits the reaction [the compound results in increased phosphorylation of CAMK2A protein] (PMID 21933187)
- Trifluoperazine inhibits the reaction [the compound results in increased phosphorylation of CAMK2A protein] (PMID 19233221)
- U 0126 inhibits the reaction [the compound results in increased phosphorylation of CAMK2A protein] (PMID 21933187)
- [the compound results in increased abundance of Cadmium] which results in increased expression of CAND1 mRNA (PMID 39012411)
- [the compound results in increased abundance of Cadmium] which results in increased expression of and results in increased activity of CASP1 protein (PMID 35384154)
- [the compound results in increased abundance of Cadmium] which results in increased expression of CASP1 mRNA (PMID 34510229)
- [the compound results in increased abundance of Cadmium] which results in increased expression of CASP1 protein (PMID 34510229)
- galangin inhibits the reaction [[the compound results in increased abundance of Cadmium] which results in increased expression of and results in increased activity of CASP1 protein] (PMID 35384154)
- 4-phenylbutyric acid inhibits the reaction [[the compound results in increased abundance of Cadmium] which results in increased expression of CASP12 mRNA] (PMID 38001299)
- 4-phenylbutyric acid inhibits the reaction [[the compound results in increased abundance of Cadmium] which results in increased expression of CASP12 protein] (PMID 38001299)
- [the compound results in increased abundance of Cadmium] which results in increased expression of CASP12 mRNA (PMID 38001299)
- [the compound results in increased abundance of Cadmium] which results in increased expression of CASP12 protein (PMID 38001299)
- DDIT3 protein promotes the reaction [the compound results in decreased expression of CASP12 protein] (PMID 31348969)
- isoquercitrin inhibits the reaction [[the compound results in increased abundance of Cadmium] which results in increased expression of CASP12 mRNA] (PMID 38001299)
- isoquercitrin inhibits the reaction [[the compound results in increased abundance of Cadmium] which results in increased expression of CASP12 protein] (PMID 38001299)
- Quercetin inhibits the reaction [the compound results in increased expression of CASP12 mRNA] (PMID 38071864)
- Resveratrol inhibits the reaction [the compound results in increased cleavage of CASP12 protein] (PMID 31433112)
- Rutin inhibits the reaction [the compound results in increased cleavage of CASP12 protein] (PMID 30973085)
- 1,2-bis(2-aminophenoxy)ethane N,N,N',N'-tetraacetic acid acetoxymethyl ester inhibits the reaction [the compound results in increased cleavage of and results in increased activity of CASP3 protein] (PMID 21544200)
- [2-(2-amino-3-methoxyphenyl)-4H-1-benzopyran-4-one co-treated with Sirolimus] inhibits the reaction [the compound results in increased cleavage of CASP3 protein] (PMID 26046303)
- 2-(2-amino-3-methoxyphenyl)-4H-1-benzopyran-4-one inhibits the reaction [the compound results in increased cleavage of CASP3 protein] (PMID 26046303)
- 2-(2-amino-3-methoxyphenyl)-4H-1-benzopyran-4-one promotes the reaction [the compound results in increased cleavage of CASP3 protein] (PMID 19233221)
- 2-(4-morpholinyl)-8-phenyl-4H-1-benzopyran-4-one inhibits the reaction [Resveratrol inhibits the reaction [the compound results in increased cleavage of CASP3 protein]] (PMID 31433112)
- 2-(4-morpholinyl)-8-phenyl-4H-1-benzopyran-4-one promotes the reaction [the compound results in increased cleavage of CASP3 protein] (PMID 19233221)
- 4-amino-5-(4-methylphenyl)-7-(tert-butyl)pyrazolo(3,4-d)pyrimidine promotes the reaction [the compound results in increased cleavage of CASP3 protein] (PMID 19233221)
- 4-phenylbutyric acid inhibits the reaction [[the compound results in increased abundance of Cadmium] which results in increased expression of CASP3 mRNA] (PMID 38001299)
- 4-phenylbutyric acid inhibits the reaction [[the compound results in increased abundance of Cadmium] which results in increased expression of CASP3 protein] (PMID 38001299)
- 6-chloro-2,3,4,9-tetrahydro-1H-carbazole-1-carboxamide inhibits the reaction [Resveratrol inhibits the reaction [the compound results in increased cleavage of CASP3 protein]] (PMID 31433112)
- Acetylcysteine inhibits the reaction [[the compound results in increased abundance of Cadmium] which results in increased cleavage of CASP3 protein] (PMID 33031904)
- Acetylcysteine inhibits the reaction [the compound results in increased activity of CASP3 protein] (PMID 19523979)
- Acetylcysteine inhibits the reaction [the compound results in increased cleavage of and results in increased activity of CASP3 protein] (PMID 18703135)
- Acetylcysteine inhibits the reaction [the compound results in increased cleavage of CASP3 protein] (PMID 23405080)
- Acetylcysteine inhibits the reaction [the compound results in increased expression of CASP3 protein] (PMID 36493885)
- agomelatine inhibits the reaction [[the compound results in increased abundance of Cadmium] which results in increased expression of CASP3 protein] (PMID 37819390)
- AKT activator SC79 inhibits the reaction [gamma-glutamylcysteine inhibits the reaction [[the compound results in increased abundance of Cadmium] which results in increased cleavage of CASP3 protein]] (PMID 34767868)
- Anisomycin inhibits the reaction [gamma-glutamylcysteine inhibits the reaction [[the compound results in increased abundance of Cadmium] which results in increased cleavage of CASP3 protein]] (PMID 34767868)
- Betaine inhibits the reaction [the compound results in increased activity of CASP3 protein] (PMID 24632105)
- brusatol inhibits the reaction [zingerone inhibits the reaction [[the compound results in increased abundance of Cadmium] which results in increased cleavage of CASP3 mRNA]] (PMID 38595292)
- [the compound co-treated with lead acetate] results in increased expression of CASP3 protein (PMID 25031709)
- the compound inhibits the reaction [alpha-Amino-3-hydroxy-5-methyl-4-isoxazolepropionic Acid inhibits the reaction [Phencyclidine results in increased activity of CASP3 protein]] (PMID 24995437)
- the compound inhibits the reaction [Camptothecin results in increased cleavage of CASP3 protein] (PMID 16263807)
- the compound inhibits the reaction [TNF protein results in increased cleavage of CASP3 protein] (PMID 16263807)
- [the compound results in increased abundance of Cadmium] which results in increased cleavage of CASP3 mRNA (PMID 38595292)
- [the compound results in increased abundance of Cadmium] which results in increased cleavage of CASP3 protein (PMID 30794693, 32599263, 33031904)
- [the compound results in increased abundance of Cadmium] which results in increased expression of and results in increased cleavage of CASP3 protein (PMID 36718047)
- [the compound results in increased abundance of Cadmium] which results in increased expression of CASP3 mRNA (PMID 37244046, 38001299)
- [the compound results in increased abundance of Cadmium] which results in increased expression of CASP3 protein (PMID 36356678, 37244046, 37819390)
- the compound results in increased cleavage of and results in increased activity of CASP3 protein (PMID 18703135, 21544200)
- the compound results in increased expression of and results in increased cleavage of CASP3 protein (PMID 28457857)
- CASR protein affects the reaction [[the compound results in increased abundance of Cadmium] which results in increased cleavage of CASP3 protein] (PMID 32599263)
- celastrol inhibits the reaction [the compound results in increased cleavage of CASP3 protein] (PMID 24111524)
- Cholecalciferol inhibits the reaction [[the compound results in increased abundance of Cadmium] which results in increased expression of CASP3 mRNA] (PMID 37244046)
- Cholecalciferol inhibits the reaction [[the compound results in increased abundance of Cadmium] which results in increased expression of CASP3 protein] (PMID 37244046)
- DDIT3 protein promotes the reaction [the compound results in increased expression of CASP3 protein modified form] (PMID 31348969)
- Decitabine inhibits the reaction [the compound results in decreased cleavage of CASP3 protein] (PMID 22457795)
- dendropanoxide inhibits the reaction [[the compound results in increased abundance of Cadmium] which results in increased expression of and results in increased cleavage of CASP3 protein] (PMID 36718047)
- dorsomorphin inhibits the reaction [Resveratrol inhibits the reaction [the compound results in increased cleavage of CASP3 protein]] (PMID 31433112)
- Egtazic Acid inhibits the reaction [the compound results in increased cleavage of and results in increased activity of CASP3 protein] (PMID 21544200)
- Fra a 1 allergen, Fragaria ananassa inhibits the reaction [the compound results in increased expression of CASP3 mRNA] (PMID 28110594)
- gamma-glutamylcysteine inhibits the reaction [[the compound results in increased abundance of Cadmium] which results in increased cleavage of CASP3 protein] (PMID 34767868)
- Hemin inhibits the reaction [the compound results in increased activity of CASP3 protein] (PMID 19150641)
- hesperetin inhibits the reaction [the compound results in increased expression of CASP3 protein] (PMID 27803291)
- isoquercitrin inhibits the reaction [[the compound results in increased abundance of Cadmium] which results in increased expression of CASP3 mRNA] (PMID 38001299)
- isoquercitrin inhibits the reaction [[the compound results in increased abundance of Cadmium] which results in increased expression of CASP3 protein] (PMID 38001299)
- JUN mutant form inhibits the reaction [the compound results in increased cleavage of CASP3 protein] (PMID 24111524)
- JUN mutant form promotes the reaction [celastrol inhibits the reaction [the compound results in increased cleavage of CASP3 protein]] (PMID 24111524)
- KN 93 promotes the reaction [the compound results in increased cleavage of CASP3 protein] (PMID 19233221)
- [lead chloride co-treated with the compound co-treated with Mercuric Chloride co-treated with sodium arsenite] results in increased expression of CASP3 protein (PMID 36646412)
- N-(2-cyclohexyloxy-4-nitrophenyl)methanesulfonamide inhibits the reaction [[the compound results in increased abundance of Cadmium] which results in increased cleavage of CASP3 protein] (PMID 30794693)
- N-(N-(3,5-difluorophenacetyl)alanyl)phenylglycine tert-butyl ester inhibits the reaction [[the compound results in increased abundance of Cadmium] which results in increased cleavage of CASP3 protein] (PMID 30794693)
- PD 150606 inhibits the reaction [the compound results in increased activity of CASP3 protein] (PMID 16597613)
- pifithrin inhibits the reaction [[the compound results in increased abundance of Cadmium] which results in increased cleavage of CASP3 protein] (PMID 33031904)
- protocatechuic acid inhibits the reaction [the compound results in increased activity of CASP3 protein] (PMID 32392679)
- protocatechuic acid inhibits the reaction [the compound results in increased expression of CASP3 mRNA] (PMID 32392679)
- PTEN protein promotes the reaction [celastrol inhibits the reaction [the compound results in increased cleavage of CASP3 protein]] (PMID 24111524)
- PTEN protein promotes the reaction [Sirolimus inhibits the reaction [the compound results in increased cleavage of CASP3 protein]] (PMID 26046303)
- pyrazolanthrone inhibits the reaction [the compound results in increased cleavage of and results in increased activity of CASP3 protein] (PMID 18703135)
- pyrazolanthrone inhibits the reaction [the compound results in increased cleavage of CASP3 protein] (PMID 23405080, 24111524)
- pyrazolanthrone promotes the reaction [celastrol inhibits the reaction [the compound results in increased cleavage of CASP3 protein]] (PMID 24111524)
- Quercetin inhibits the reaction [the compound results in increased expression of CASP3 protein] (PMID 27389774)
- Resveratrol inhibits the reaction [the compound results in increased cleavage of CASP3 protein] (PMID 31433112)
- RTKI cpd promotes the reaction [the compound results in increased cleavage of CASP3 protein] (PMID 19233221)
- Rutin inhibits the reaction [the compound results in increased cleavage of CASP3 protein] (PMID 30973085)
- SENP3 protein affects the reaction [the compound results in increased cleavage of CASP3 protein] (PMID 28747609)
- Silymarin inhibits the reaction [[the compound results in increased abundance of Cadmium] which results in increased expression of and results in increased cleavage of CASP3 protein] (PMID 36718047)
- Sirolimus inhibits the reaction [the compound results in increased cleavage of CASP3 protein] (PMID 26046303)
- [sodium arsenite co-treated with lead acetate co-treated with the compound] results in increased expression of CASP3 protein modified form (PMID 23680456)
- Telmisartan inhibits the reaction [the compound results in increased expression of CASP3 protein] (PMID 21819444)
- Trifluoperazine inhibits the reaction [the compound results in increased cleavage of and results in increased activity of CASP3 protein] (PMID 21544200)
- U 0126 inhibits the reaction [the compound results in increased cleavage of and results in increased activity of CASP3 protein] (PMID 18703135)
- [zinc chloride co-treated with lead chloride co-treated with the compound co-treated with Mercuric Chloride co-treated with sodium arsenite] results in increased expression of CASP3 protein (PMID 36646412)
- zingerone inhibits the reaction [[the compound results in increased abundance of Cadmium] which results in increased cleavage of CASP3 mRNA] (PMID 38595292)
- Acetylcysteine inhibits the reaction [the compound results in increased cleavage of CASP7 protein] (PMID 23405080)
- DDIT3 protein promotes the reaction [the compound results in increased expression of CASP7 protein modified form] (PMID 31348969)
- pyrazolanthrone inhibits the reaction [the compound results in increased cleavage of CASP7 protein] (PMID 23405080)
- Sirolimus inhibits the reaction [the compound results in increased cleavage of CASP7 protein] (PMID 26046303)
- acetovanillone inhibits the reaction [the compound results in increased expression of CASP8 protein] (PMID 37002251)
- agomelatine inhibits the reaction [[the compound results in increased abundance of Cadmium] which results in increased expression of CASP8 protein] (PMID 36356678)
- the compound inhibits the reaction [TNF protein results in increased cleavage of and results in increased activity of CASP8 protein] (PMID 16263807)
- [the compound results in increased abundance of Cadmium] which affects the expression of CASP8 protein (PMID 39119833)
- Carvedilol inhibits the reaction [the compound results in increased expression of CASP8 protein] (PMID 37002251)
- Decitabine inhibits the reaction [the compound results in decreased cleavage of CASP8 protein] (PMID 22457795)
- Decitabine inhibits the reaction [the compound results in decreased expression of CASP8 protein] (PMID 22457795)
- Decitabine inhibits the reaction [the compound results in increased methylation of CASP8 promoter] (PMID 22457795)
- Acetylcysteine inhibits the reaction [the compound results in increased activity of CASP9 protein] (PMID 18629305)
- Acetylcysteine inhibits the reaction [the compound results in increased cleavage of CASP9 protein] (PMID 23405080)
- AKT activator SC79 inhibits the reaction [gamma-glutamylcysteine inhibits the reaction [[the compound results in increased abundance of Cadmium] which results in increased cleavage of CASP9 protein]] (PMID 34767868)
- Anisomycin inhibits the reaction [gamma-glutamylcysteine inhibits the reaction [[the compound results in increased abundance of Cadmium] which results in increased cleavage of CASP9 protein]] (PMID 34767868)
- the compound inhibits the reaction [Camptothecin results in increased activity of CASP9 protein] (PMID 16263807)
- the compound inhibits the reaction [TNF protein results in increased activity of CASP9 protein] (PMID 16263807)
- [the compound results in increased abundance of Cadmium] which results in increased cleavage of CASP9 protein (PMID 32599263, 34558789, 34767868)
- [the compound results in increased abundance of Cadmium] which results in increased expression of and results in increased cleavage of CASP9 protein (PMID 34558789)
- CASR protein affects the reaction [[the compound results in increased abundance of Cadmium] which results in increased cleavage of CASP9 protein] (PMID 32599263)
- ebselen inhibits the reaction [the compound results in increased activity of CASP9 protein] (PMID 18629305)
- gamma-glutamylcysteine inhibits the reaction [[the compound results in increased abundance of Cadmium] which results in increased cleavage of CASP9 protein] (PMID 34767868)
- hesperetin inhibits the reaction [the compound results in increased expression of CASP9 protein] (PMID 27803291)
- IL1RN protein inhibits the reaction [[sodium arsenite co-treated with the compound co-treated with lead acetate] results in increased cleavage of CASP9 protein] (PMID 26396915)
- MIR34A mRNA affects the reaction [[the compound results in increased abundance of Cadmium] which results in increased expression of CASP9 protein] (PMID 34558789)
- SB 203580 inhibits the reaction [[sodium arsenite co-treated with the compound co-treated with lead acetate] results in increased cleavage of CASP9 protein] (PMID 26396915)
- [sodium arsenite co-treated with the compound co-treated with lead acetate] results in increased cleavage of CASP9 protein (PMID 26396915)
- zinc chloride inhibits the reaction [the compound results in increased expression of CASP9 mRNA] (PMID 28390674)
- [the compound results in increased abundance of Cadmium] which affects the expression of CASR protein (PMID 32599263)
- [the compound results in increased abundance of Cadmium] which results in increased expression of CASR protein (PMID 27872163)
- Acetylcysteine inhibits the reaction [[the compound results in increased abundance of Cadmium] which results in decreased activity of CAT protein] (PMID 34767868)
- Betaine inhibits the reaction [the compound results in decreased activity of CAT protein] (PMID 24632105)
- brusatol inhibits the reaction [[the compound results in increased abundance of Cadmium] which results in decreased expression of CAT protein] (PMID 34695510)
- the compound affects the reaction [COL2A1 protein results in decreased expression of CAT protein] (PMID 26070417)
- [the compound results in decreased activity of CAT protein] which results in increased abundance of Hydrogen Peroxide (PMID 12204541)
- [the compound results in increased abundance of Cadmium] which results in decreased activity of CAT protein (PMID 26089033, 31390532, 31639282)
- [the compound results in increased abundance of Cadmium] which results in decreased expression of CAT protein (PMID 26935153, 34695510)
- [Caffeine co-treated with the compound] results in decreased activity of CAT protein (PMID 23099337)
- [Caffeine co-treated with the compound] results in increased expression of CAT protein (PMID 23099337)
- CAT inhibits the reaction [[sodium arsenite co-treated with the compound co-treated with lead acetate] results in decreased expression of CDH1 mRNA] (PMID 39722890)
- CAT inhibits the reaction [[sodium arsenite co-treated with the compound co-treated with lead acetate] results in decreased expression of CDH1 protein] (PMID 39722890)
- CAT inhibits the reaction [[sodium arsenite co-treated with the compound co-treated with lead acetate] results in increased expression of CDH2 protein] (PMID 39722890)
- CAT inhibits the reaction [[sodium arsenite co-treated with the compound co-treated with lead acetate] results in increased expression of CHD2 mRNA] (PMID 39722890)
- CAT inhibits the reaction [[sodium arsenite co-treated with the compound co-treated with lead acetate] results in increased expression of SNAI1 mRNA] (PMID 39722890)
- CAT inhibits the reaction [[sodium arsenite co-treated with the compound co-treated with lead acetate] results in increased expression of SNAI1 protein] (PMID 39722890)
- CAT inhibits the reaction [[sodium arsenite co-treated with the compound co-treated with lead acetate] results in increased expression of VIM mRNA] (PMID 39722890)
- CAT inhibits the reaction [[sodium arsenite co-treated with the compound co-treated with lead acetate] results in increased expression of VIM protein] (PMID 39722890)
- CAT inhibits the reaction [[sodium arsenite co-treated with the compound co-treated with lead acetate] results in increased expression of ZEB1 mRNA] (PMID 39722890)
- CAT inhibits the reaction [[sodium arsenite co-treated with the compound co-treated with lead acetate] results in increased expression of ZEB1 protein] (PMID 39722890)
- Chlorogenic Acid inhibits the reaction [[the compound results in increased abundance of Cadmium] which results in decreased activity of CAT protein] (PMID 31390532)
- coenzyme Q10 inhibits the reaction [the compound results in decreased activity of CAT protein] (PMID 19958828)
- Curcumin inhibits the reaction [[the compound results in increased abundance of Cadmium] which results in decreased activity of CAT protein] (PMID 38841432)
- dendropanoxide inhibits the reaction [[the compound results in increased abundance of Cadmium] which results in decreased activity of CAT protein] (PMID 36718047)
- Fatty Acids, Omega-3 inhibits the reaction [[[nickel chloride results in increased abundance of Nickel] co-treated with [the compound results in increased abundance of Cadmium]] results in decreased activity of CAT protein] (PMID 31639282)
- Fra a 1 allergen, Fragaria ananassa inhibits the reaction [the compound results in decreased expression of CAT protein] (PMID 28110594)
- galangin inhibits the reaction [[the compound results in increased abundance of Cadmium] which results in decreased activity of CAT protein] (PMID 35384154)
- gamma-glutamylcysteine inhibits the reaction [[the compound results in increased abundance of Cadmium] which results in decreased activity of CAT protein] (PMID 34767868)
- Grape Seed Extract inhibits the reaction [[the compound results in increased abundance of Cadmium] which results in decreased expression of CAT protein] (PMID 26935153)
- Grape Seed Proanthocyanidins inhibits the reaction [[the compound results in increased abundance of Cadmium] which results in decreased activity of CAT protein] (PMID 26089033)
- Hemin inhibits the reaction [the compound results in decreased activity of CAT protein] (PMID 19150641)
- hesperetin inhibits the reaction [the compound results in decreased activity of CAT protein] (PMID 21134734)
- kolaviron inhibits the reaction [the compound results in decreased activity of CAT protein] (PMID 22356231)
- [lead acetate co-treated with the compound] results in decreased activity of CAT protein (PMID 24184865)
- [lead chloride co-treated with the compound co-treated with Mercuric Chloride co-treated with sodium arsenite] results in decreased activity of CAT protein (PMID 36646412)
- Lycopene inhibits the reaction [the compound results in increased activity of CAT protein] (PMID 17873360)
- monoisoamyl-2,3-dimercaptosuccinate inhibits the reaction [the compound results in decreased activity of CAT protein] (PMID 21911053)
- naringenin inhibits the reaction [the compound results in decreased expression of CAT protein] (PMID 19063931)
- [[nickel chloride results in increased abundance of Nickel] co-treated with [the compound results in increased abundance of Cadmium]] results in decreased activity of CAT protein (PMID 31639282)
- Plant Extracts inhibits the reaction [the compound results in decreased activity of CAT protein] (PMID 23961183, 25022247, 25265456)
- protocatechuic acid inhibits the reaction [the compound results in decreased activity of CAT protein] (PMID 32392679)
- protocatechuic acid inhibits the reaction [the compound results in decreased expression of CAT mRNA] (PMID 32392679)
- Quercetin inhibits the reaction [the compound results in decreased activity of CAT protein] (PMID 22356231)
- Silymarin inhibits the reaction [[the compound results in increased abundance of Cadmium] which results in decreased activity of CAT protein] (PMID 36718047)
- [sodium arsenite co-treated with the compound co-treated with lead acetate] results in decreased expression of CAT mRNA (PMID 39722890)
- Sodium Selenite inhibits the reaction [the compound results in decreased activity of CAT protein] (PMID 24954678)
- Sodium Selenite inhibits the reaction [the compound results in decreased expression of CAT protein] (PMID 20643113)

Compound: Cadmium Chloride (MeSH D019256)
